Pathway figure: CSCs drug resistance methodology
Paper: Urothelial carcinoma: Stem cells on the edge. William D. Brandt, et al. Cancer Metastasis Rev. ;28(3-4):291-304. PMC2930269, F2
Candidate Homo sapiens genes, from OCR of the figure and alias matching: ABCB1, ABCG2, MGMT, CD47

Caption: CSCs drug resistance methodology. Cancer stem cells have developed multiple mechanisms to resist chemo- and radiotherapy. The nuclei of CSCs retain lower levels of reactive oxygen species, resulting in less DNA damage. The DNA damage response pathway is preferentially activated allowing for increased DNA repair capacity. A modified epigenetic signature can prevent CSCs from undergoing apoptosis through repression of retinoblastoma (Rb) protein activity. ATP-binding cassette (ABC) transporters efficiently pump chemotherapeutic drugs out of the cell. The ALDH1 enzyme can effectively oxidize and inactivate certain bioactive metabolic drugs. IAP proteins block the function of death caspases preempting cell death. UroCa stem cells upregulate the expression of CD47 to prevent phagocytosis by macrophages
